Possible Homo sapiens genes, matched automatically to the figure's text: PGD, RPE, ADK, AGT, MME, PEPC, PDC, ACD, NAGS, AGK, ARG1, OTC, ASL

Caption: Solid arrows, most efficient EFM producing asparagine; dashed arrows, most efficient EFM producing lysine; dotted arrows, one selected EFM producing arginine via the pentose phosphate pathway.
Paper: Predicting the Physiological Role of Circadian Metabolic Regulation in the Green Alga Chlamydomonas reinhardtii . Sascha Schäuble, et al. PLoS One. 2011;6(8):e23026. PMC3161734, F3
Pathway figure: Predicting the Physiological Role of Circadian Metabolic Regulation in the Green Alga Chlamydomonas reinhardtii
